Reaction: trans-2-C141-CoA + NADPH = trans-3-C14-CoA + NADP(+)
Not balanced or not checked.

The same reaction in each source database:
- ModelSEED: NADPH + H+ + trans-2-C141-CoA = NADP + trans-3-C14-CoA

Names: Peroxisomal 2,4-dienoyl-CoA reductase SPS19; 2,4-dienoyl-CoA reductase SPS19; SPS19_3

Source identifiers: ModelSEED rxn13089
MetaNetX MNXR137346
